Pathway: fatty acid biosynthesis
Organism: Bacteroides thetaiotaomicron (strain ATCC 29148 / DSM 2079 / JCM 5827 / CCUG 10774 / NCTC 10582 / VPI-5482 / E50)

Class: Lipid metabolism

Member: Acyl carrier protein, gene acpP (BT_3359), UniProt Q8A2E6
  Location: Cytoplasm
  Function: Carrier of the growing fatty acid chain in fatty acid biosynthesis.
  Evidence for the pathway: by sequence model
Member: Beta-ketoacyl-[acyl-carrier-protein] synthase III 1, gene fabH1 (BT_0122), UniProt Q8ABI8, EC 2.3.1.180
  malonyl-[ACP] + acetyl-CoA + H(+) = 3-oxobutanoyl-[ACP] + CO2 + CoA [RHEA:12080]
  Location: Cytoplasm
  Function: Catalyzes the condensation reaction of fatty acid synthesis by the addition to an acyl acceptor of two carbons from malonyl-ACP. Catalyzes the first condensation reaction which initiates fatty acid synthesis and may therefore play a role in governing the total rate of fatty acid production. Possesses both acetoacetyl-ACP synthase and acetyl transacylase activities. Its substrate specificity determines the biosynthesis of branched-chain and/or straight-chain of fatty acids.
  Evidence for the pathway: by sequence model
Member: Beta-ketoacyl-[acyl-carrier-protein] synthase III 2, gene fabH2 (BT_3834), UniProt Q8A137, EC 2.3.1.180
  malonyl-[ACP] + acetyl-CoA + H(+) = 3-oxobutanoyl-[ACP] + CO2 + CoA [RHEA:12080]
  Location: Cytoplasm
  Function: Catalyzes the condensation reaction of fatty acid synthesis by the addition to an acyl acceptor of two carbons from malonyl-ACP. Catalyzes the first condensation reaction which initiates fatty acid synthesis and may therefore play a role in governing the total rate of fatty acid production. Possesses both acetoacetyl-ACP synthase and acetyl transacylase activities. Its substrate specificity determines the biosynthesis of branched-chain and/or straight-chain of fatty acids.
  Evidence for the pathway: by sequence model
